Selenocysteinyl-tRNA(Sec) biosynthesis in Hyperthermus butylicus (strain DSM 5456 / JCM 9403 / PLM1-5)

Class: Aminoacyl-tRNA biosynthesis

Sub-pathway: L-seryl-tRNA(Sec) from L-serine and tRNA(Sec)
Step 1 of 1: Serine--tRNA ligase, gene serS (Hbut_1249), UniProt A2BM70, EC 6.1.1.11
  tRNA(Ser) + L-serine + ATP = L-seryl-tRNA(Ser) + AMP + diphosphate + H(+) [RHEA:12292]
  tRNA(Sec) + L-serine + ATP = L-seryl-tRNA(Sec) + AMP + diphosphate + H(+) [RHEA:42580]
  Location: Cytoplasm
  Evidence for the pathway: by sequence model
